Possible cross-regulation of RAS and TLR4 in mediating the inflammation of DN
The Interplay of Renin-Angiotensin System and Toll-Like Receptor 4 in the Inflammation of Diabetic Nephropathy. Qi Feng, et al. J Immunol Res. 2020;2020:6193407. PMC7210546, F4

The possible cross-regulation of RAS and TLR4 in mediating the inflammation of DN. By binding to AT1R, Ang II upregulates TLR4 with consequent activation of MyD88/MAPK pathway, resulting in NF-κB activation as well as production of proinflammatory cytokines, chemokines, and profibrotic factors that contribute to diabetic nephropathy. In addition, activated TLR4/MyD88/MAPK signaling cascade enables to induce ACE and AT1 expression, Ang II production, and inflammation in DN.

Possible Homo sapiens genes, matched automatically to the figure's text: AGT, ACE, TLR4, MYD88
